GINsim logical model, repository rhyence/bi131-2l-week7: PI3K_cell_cycle_apoptosis (part 2 of 3)

Cell cycle control model published by Sizek et al (2019) [1].
This Boolean model encompasses 87 components representing different molecular species and cellular processes involved in the regulation of cell proliferation versus apoptosis for a generic human cell. The authors conceived this complex model as an association of different functional modules:
- Growth Signalling module (green nodes): incorportates growth signalling pathways driving cell cycle commitment, responsible for modeling the dynamics of PI3K, AKT1, MAPK and mTORC.
- Restriction Switch (blue nodes): responsible for commitment to DNA synthesis.
- Origin Licensing switch (yellow nodes): responsible for licensing and firing of replication origins.
- Phase Switch (pink nodes): responsible for modeling cell cycle progression (G2 -> M -> G1). The switch was expanded to incorporate for the role of Polo like kinase 1 (Plk1) during mitosis.
- Apoptosis Switch (red nodes): responsible for modeling cell survival versus apoptosis.
- Cellular processes (orange nodes): helps to identify the phenotypic state and include some regulatory mechanisms.
The resulting model reproduces hyperactive PI3K-driven cytokinesis failure and genome duplication and predicts the molecular drivers responsible for these failures by linking hyperactive PI3K to mis-regulation of Polo-like kinase 1 (Plk1) expression late in G2.

- Emi1: levels 0-1. Logical rule: The model allows the sustained presence of Emi1 protein when it is either actively transcribed by E2F1 or lacks joint inhibition by pRB and p21. Degradation of Emi1 is mediated by Plk1 and CyclinB/Cdk1 complexes. In addition, it requires at least temporary co-localization of Emi1 with Plk1 at mitotic spindle poles [1].  Regulatory inputs: Emi1 is a direct transactional target of E2F1 [2,3]. Active retinoblastoma protein can block Emi1 transcription mediated by E2F1 [3]. p21 activation during DNA damage lead to a substantial decrease of Emi1 levels, not observed in p21-null cells
- FoxM1: levels 0-1. Logical rule: It is assumed that FoxM1 activity requires increased expression by Myc and activating phosphorylation by Cyclin E. Alternatively, FoxM1 activity can be sustained by potent Cdk2 / Cdk1 activity in G2 (supported by Cdc25A or Cdc25B), or a serial phosphorylation by Cyclin B / Cdk1 and Plk1 during mitosis.  Regulatory inputs: FoxM1 is a direct transcriptional target of c-Myc [1]. Cyclin E / Cdk2 complexes bind and phosphorylate FoxM1, potently inducing its transcriptional activity, which starts during S-phase [2]. In addition to Cyclin E / Cdk2, Cyclin A / Cdk2 complexes can also kee
- Cdc25A: levels 0-1. Logical rule: As the precise combinatorial regulation of Cdc25A throughput the cell cycle is unknown, the model assumes that accumulation of the Cdc25A protein requires transcriptional activation by both E2F1 in the absence of pRB and FoxM1 to override destruction by APC/CCdh1. Alternatively, one of the two transcription factors can drive Cdc25A accumulation in the absence of APC/CCdh1. In addition, stabilisation of Cdc25A either requires the absence of GSK3 and CHK1 (both of which promote its degradation), or stabilisation by Cdk activity.  Regulatory inputs: FoxM1 is a direct transcriptional
- CyclinA: levels 0-1. Logical rule: Cyclin A activity requires transcription (Cyclin_A mRNA) and the absence of degradation by phosphorylated (mitotic) pAPC. In addition, turning ON inactive Cyclin A requires activation of Cdk2 by Cdc25A [124] and the absence / Emi1-mediated inhibition of APC/ CCdh1. Once active, Cyclin A maintains its activity in the absence of overpowering influences driving its degradation. Namely, Cyclin A relies on either Emi1 or the absence of UbcH10 for its ability to keep inactive APC/CCdh1 in check. To overpower active APC/ CCdh1, Cyclin A requires both Emi1 and no UbcH10. The precise comb
- Wee1: levels 0-1. Logical rule: Wee1 is active in non-apoptotic cells undergoing DNA synthesis or subject to the single- strand damage checkpoint signaled by active CHK1. That said, Wee1 is blocked by Cyclin B / Cdk1 phosphorylation or Cyclin A / Cdk1 / Plk1 in the absence of CHK1.  Regulatory inputs: Caspase 3 cleaves and deactivates Wee1 [1]. During DNA replication Wee1 is activated by the checkpoint kinase Chk1 [2]. To model the sensitivity of Wee1 activation to ongoing DNA synthesis even in the absence of damage, our model turns on Wee1 immediately upon the start of DNA replication and maintains it until bo
- UbcH10: levels 0-1. Logical rule: The ubiquitin-conjugating enzyme (E2) UbcH10 is active in the absence of Cdh1. Alternatively, active UbcH10 is maintained in the presence of Cdh1 when some of its targets are present: Cdc20 OR CyclinA OR CyclinB [1].  Regulatory inputs: UbcH10 is degraded by APC/CCdh1. Active UbcH10 cannot be autoubiquitinated in the presence of APC/CCdh1 substrates and thus remains active. The presence of APC/CCdh1 substrates, including Cdc20, Cyclin A and Cyclin B inhibit the autoubiquitination of UbcH10 but not its function, thus preserving APC activity.
- CyclinB: levels 0-1. Logical rule: Cyclin B node is ON when the concentration of Cyclin B proteins is high (does not represent the activity of CyclinB/Cdk1 complexes). This occurs when Cyclin B is transcribed by FoxM1, maintained by FoxO3 transcription, and not undergoing APC-mediated degradation by APC/Cdc20 or APC/Cdh1.  Regulatory inputs: FoxM1 is a direct transcriptional regulator of Cyclin B1 [1,2]. FoxO3 is a direct transcriptional regulator of Cyclin B; its activation in G2 helps increase/maintain Cyclin B levels [3]. It is assumed that FoxO3 alone can only maintain, but not independently induce Cyclin B1 e
- Cdc25B: levels 0-1. Logical rule: Cdc25B activation requires transcription by FoxM1, centrosomal localization, and activation by Aurora A kinase on replicated centrosomes.  Regulatory inputs: FoxM1 is an essential inducer or Cdc25B [1]. Cdc25B is localized at centrosomes, where it is activated by Aurora A kinase [2]. As Aurora A itself is only recruited to duplicated, centrosomes before their separation [3], Cdc25B activation requires duplicated centrosome, which implies the completion of S-phase (f4N_DNA) in the model.
- Plk1: levels 0-1. Logical rule: Plk1 activity requires the absence of APC/CCdh1, transcription by FoxM1, or high Plk1 levels transcribed earlier by both FoxM1 and FoxO3 (see Plk1_H below) [1].  In addition, Plk1 activation requires phosphorylation by either CyclinB/Cdk1 during mitosis or Cyclin A / Cdk2 (aided by lack of Wee1 and Cdc25A) at the G2/M boundary [2].  Regulatory inputs: The majority of Plk1 is degraded in anaphase by the APC/CCdh1 complex [3] Plk1 is a direct transcriptional target of FoxM1 [4]. The model tracks the accumulauton of high-enough levels of Plk1 to survive APC/CCdh1 mediated destructio
- Cdc25C: levels 0-1. Logical rule: The model assumes that Cdc25C is active in cells with replicated DNA (see f4N_DNA → Cdc25C link). Its activation is initiated by a small, initially cytoplasmic pool of Cyclin B / Cdk1 activated by Cdc25B (not directly represented in our model) and further increased by Cdc25B itself, which translocates to the nucleus with the aid of Plk1. During mitosis, Plk1 potentiates the ability of Cyclin B / Cdk1 to maintain Cdc25C activity.  Regulatory inputs: Plk1-mediated phosphorylation of Cdc25C before mitotic entry is required as the initiating step of the Cdc25C / Cdk1 feedback loop [1
- Cdk1: levels 0-1. Logical rule: Full Cdk1 kinase activation requires its binding partner Cyclin B and the Cdc25C phosphatase, which maintains Cdk1 in an active dephosphorylated state. Cdk1 is inhibited by the checkpoint kinase CHK1, unless it is already full active and Wee1 kinase is inhibited.  Regulatory inputs: Full kinase activation of Cdk1 in our model requires it to complex with Cyclin B [1]. Cdk1 is subject to inhibitory phosphorylation by Wee1 or Myt1, while its dephosphorylation is carried out by activated Cdc25C [1, 2]. It is assumed that the presence of fully activated, nuclear Cdk1 is able to overco
- pAPC: levels 0-1. Logical rule: In line with evidence that Plk1 can aid full activation of APC/C, but Cdk1 appears to be the more potent inducer, the model requires both Cyclin B / Cdk1 and Plk1 to activate APC/C from an OFF state, but only Cdk1 activity to maintain it. In addition, ongoing phosphorylation of the functional APC/CCdc20 complex is no longer required.  Regulatory inputs: CyclinB/Cdk1 activation promotes APC/CCdc20 activity via APC/ C subunit phosphorylation [1]. In addition to Cyclin B / Cdk1 phosphorylation, full activation of the APC/CCdc20 complex also requires the kinase activity of Plk1 [2].
- Cdc20: levels 0-1. Logical rule: APC/Cdc20 complex formation is represented by the joint activity of Cdc20 and phosphorylated APC/C (pAPC). Cdc20 is thus ON in the presence of pAPC when both Emi1 and Cdh1 are absent (APC/Cdh1 is represented by the Cdh1 node, see below). In addition, Cdc20 activity requires either the absence of Mad2 at unattached kinetochores, or the absence of Cdc20 phosphorylation by Cyclin B / Cdk1 or by Cyclin A / Cdk2 complexes to potentiate the interaction between Mad2 and Cdc20. and pAPC is ON (present and phosphorylated) [1].  Regulatory inputs: APC/Cdh1 complexes degrade Cdc20, leading
- Cdh1: levels 0-1. Logical rule: APC/Cdh1 activity requires the absence of Cyclin Dependent kinase phosphorylation by Cyclin B / Cdk1, or Cyclin A / Cdk2 aided by further inhibition of Cdh1 by Emi1, or ongoing Cdk2 activation by Cdc25A in the absence of Emi1.  Regulatory inputs: Cyclin B / Cdk1 complexes phosphorylate Cdh1, blooming its ability to bind APC/C and inhibiting APC/Cdh1 activity [1]. Active Cyclin A / Cdk1,2 complexes phosphorylate Cdh1 during S, G2 and early mitosis, impairing its interaction with APC/C until late stages of mitosis when Cdk1/2 activity falls [2]. As the model does not include a sepa
- Replication: levels 0-1. Logical rule: The Replication node represents ongoing DNA synthesis. This requires a non-apoptotic cell, licensed pre-replication complexes (Pre_RC). The start of DNA synthesis requires E2F1-meditated transcription of the genes that help execute it, as well as the firing of the first round of replication origins by Cyclin E / Cdk2. Once ongoing, replication is sustained by Cyclin A / Cdk2 and Cdc25A, aided by E2F1 and terminated by completion of a full round of synthesis (f4N_DNA).  Regulatory inputs: Caspase-activated DNAase (CAD) destroys DNA, preventing ongoing replication. Ongoing DNA repl
- f4N_DNA: levels 0-1. Logical rule: 4N DNA content is reached via the completion of Replication (via the firing of the last round of replication origins by Cyclin A / Cdk complexes) and maintained in non-apoptotic cells the absence of a contractile ring (marked by Ect2), driving cytokinesis.  Regulatory inputs: Caspase-activated DNAase (CAD) destroys DNA, preventing maintenance of a double DNA content. DNA content is doubled by the process of Replication. Replication can only complete DNA synthesis and produce double DNA content if the availability of licensed replication origins is not blocked [1]. Cyclin A / Cdk1
- U_Kinetochores: levels 0-1. Logical rule: The U_Kinetochores node  is ON from the moment the nuclear envelope is dissolved in prometaphase and the mitotic spindle starts to form, until all kinetochores are properly attached. In addition to the presence of unattached kinetochores, U_Kinetochores = ON requires attached sister chromatics, the absence of APC/CCdh1 activity. It is turned on my CyclinB/Cdk1 and remains on until the spindle is complete (or it is destroyed by APC/CCdh1).  Regulatory inputs: Metaphase requires replicated sister chromatids (f4N_DNA), held together by their kinetochores, face in opposing directions
- Mad2: levels 0-1. Logical rule: The  spindle assembly checkpoint (SAC) is represented via the Mad2 kinetochore-binding protein. Mad2 is active as long as the cell has at least one unattached kinetochore and it is responsible for keeping Cdc20 sequestered from APC/C. By keeping APC at bay until the spindle is complete, Mad2 is required for the proper timing of anaphase [1].  Regulatory inputs: The Mad2 SAC protein is active and potent in the presence of even a single unattached kinetochore [1]. Mad2 is inhibited by SAC passage, marked by the completion of the spindle and proper attachment of all kinetochore [1].
- A_Kinetochores: levels 0-1. Logical rule: The completed spindle, represented by the A_Kinetochores node, requires replicated and attached sister chromatids (f4N_DNA) and the absence of APC/C activity. It turns on when the process of spindle assembly (U_Kinetochores) is completed by active Plk1 localized to unattached kinetochores in the presence of ongoing Cyclin B / Cdk1 activity and it remains on until anaphase (APC/C activation).  Regulatory inputs: Completion of the mitotic spindle requires replicated and attached sister chromatids (f4N_DNA). APC/CCdh1 destroys the spindle by triggering anaphase via the degradation o
- Plk1_H: levels 0-1. Logical rule: The ON state of Plk1_H encodes the short-lived memory of a sufficiently large active Plk1 pool to temporarily survive Plk1 destruction by APC/CCdh1 [1], recruit Ect2 to the central spindle, and thus aid the completion of cytokinesis [2]. Thus, Plk1_H requires ongoing Plk1 activation and transcription by FoxM1, and either induction by FoxO3 or FoxO1, or prior accumulation.  Regulatory inputs: Active mitotic Plk1 is a prerequisite for the accumulation of the larger active Plk1 pool denoted by Plk1_H. Plk1 is a direct transcriptional target of FoxM1; loss of FoxM1 severely reduces P
- Ect2: levels 0-1. Logical rule: Ect2 activaiton at the spindle midzone represents the step of cytokinesis in our model. Thus, Ect2 requires f4N_DNA, high Plk1 activity, as well as Cdh1 for the assembly of a normal spindle midzone. Finally, Ect2 cannot be recruited to the mid zone before anaphase is completed.  Regulatory inputs: Formation of a spindle midzone, where Ect2 accumulates in preparation of cytokinesis requires recently separated sister chromatids (4N DNA content). Plk1 activity in telophase (Plk1_H) is required for the recruitment of Ect2 to the central spindle [1]. APC/Cdh1 -mediated destruction of
- Casp8: levels 0-1. Logical rule: Pro-Caspase 8 may be cleaved independently by DISC (DR4_5) or Caspase 3.  Regulatory inputs: Trail-bound (active) DR4 and DR5 receptors trigger the assembly of the pro-apoptotic death-inducing signaling complex (DISC), which binds a cluster of pro-Caspase 8 proteins and initiates their cleavage into active Caspase 8 [1]. Caspase 3 indirectly activates Caspase 8 by cleaving Caspase 6 [200], which, in turn, cleaves Caspase 8 [2].
- Casp2: levels 0-1. Logical rule: Pro-caspase 2 is cleaved and activated by Caspase 3, or by failed cytokinesis marked by the presence of unattached kinetochores, an active SAC, and the absence of active Cyclin B / Cdk1 complexes to phosphorylate and inhibit Caspase 2.  Regulatory inputs: Caspase 2 is a target of Caspase 3, as its inhibition severely limits Caspase 2 cleavage during apoptosis [1,2]. Although the precise molecular mechanism by which Caspase 2 is activated during prolonged or stalled mitosis is unclear, its activation platform, the PIDDosome, has been localized to unattached kinetochores [204]. Eve
- MCL_1: levels 0-1. Logical rule: Caspase 3 or 2-mediated destruction of MCL-1 must be absent for MCL-1 to be ON. Avoiding degradation via GSK3 requires the GSK3-weakenjng presence of basal AKT activity (AKT_B) [1] and either ERK-mediated stabilization, or the absence of its repressor E2F1. Finally, during mitotic arrest (U_Kinetochores), MCL-1 is deactivated by CyclinB / Cdk1 phosphorylation, which shields it from the PPA2-mediated dephosphorylation of its degradation-targeting sites [2].  Regulatory inputs: Caspase 3 cleaves and deactivated MCL-1 [3]. Caspase 2 activation destabilizes the MCL-1 protein [4]. Dur
- BCLXL: levels 0-1. Logical rule: BCLXL activity requires the absence of Caspase 3. In addition, BAD can block BCLXL when BCL2 is also OFF. Finally, mitotic BCLXL can be inhibited by Cdk1 activity if either BCL2, MCL-1, or Plk1 are OFF. In the absence of Plk1, loss of either BCL2 or MCL-1 can result in BCLXL inhibition (even without Cdk1 phosphorylation), as it is assumed that its targets are no longer competitively bound by its family members.  Regulatory inputs: BCL-xL is cleaved and deactivated by Caspase 3 [1]. Bad can bind BCL-xL and displace it from BAX, thus deactivating it [2]. BCL2 competes with BCL-xL f
- BCL2: levels 0-1. Logical rule: It is assumed that BCL2 as ON in the absence of Caspase 3, BAD, BIM or BIK. This choice makes BCL2 the most sensitive of the three family members to activation of its three inhibitors. In addition, mitotic BCL2 is blocked by Cdk1 if both BCL-xL and MCL-1 are OFF. In the absence of Plk1, loss of either BCL2 or MCL-1 can result in BCL-2 inhibition (even without Cdk1 phosphorylation), as it is assumed that its targets are no longer competitively bound by its family members.  Regulatory inputs: BCL2 is cleaved and deactivated by Caspase 3 [1]. BCL2 competes with BCL-xL for BAD bindin
- BAD: levels 0-1. Logical rule: BAD is ON when cleaved by Caspase 3, or in the complete absence of survival signals (AKT, ERK or S6K). Alternatively, BAD can be cleaved and activated by Caspase 8 in the absence of strong survival signaling. This inhibitory survival signal is modelled as either the combined activity of ERK, S6K and (at least) basal AKT, or high AKT in the joint presence of ERK and basal AKT (indicating that AKT_H will not drop by the next time-step).  Regulatory inputs: Caspase 3 cleaves BAD, generating a more potently apoptotic fragment [1]. Caspase 8 is also able to cleave BAD, generating a mo
- BIK: levels 0-1. Logical rule: BIK is free to activate its target, BAX, only when it is not sequestered by any of the three BCL-2 family proteins in our model [1].  Regulatory inputs: BCL2 binds BIK; they mutually inhibit each other [2]. BCLXL also binds BIK; they mutually inhibit each other [3]. MCL-1 also binds BIK; they mutually inhibit each other [1].
- BIM: levels 0-1. Logical rule: BIM’s pro-apoptotic activity requires expression driven by FoxO3 and aided by GSK3 and the absence of all three inhibitory BCL2 family proteins.  Regulatory inputs: FoxO3 is a transcriptional activator of BIM [1]. GSK3 kinase is likely required for the AP1-dependent expression of BIM [2]. The MEK/ERK pathway represses BIM protein levels, likely via transcriptional repression [3]. BLC2 binds BIM and inhibits its apoptotic activity [4]. BLC-XL binds BIM and inhibits its apoptotic activity [4]. MCL-1 binds BIM and inhibits its apoptotic activity [5].
- BID: levels 0-1. Logical rule: BID is truncated in response to Caspase 8 activation. In addition, Caspase 2 can also promote BID activation once all three pro-apoptotic BCL2 family proteins are blocked.  Regulatory inputs: In response to TRAIL (or FAS ligand), the initiator caspase 8 cleaves BID to its active truncated form [1-3]. Caspase 2 cleaves BID to its active truncated form [4] All three anti-apoptotic BCL2 proteins (BCL2, BCL-xL and MCL-1) sequesters BID into stable complexes, preventing them from activating BAX or BAK [5].
- BAK: levels 0-1. Logical rule: BAK is preferentially activated by BID compared to BIM [1], and  it is less responsive to sequestration by BCL2 than the other two anti-apoptotic BCL2 family proteins [2,3]. Hence it is assumed that BAK turns ON when stimulated by BID if one or more BCL2 family proteins are absent, or if BIM or BIK are also present. In contrast, BIM or BIK only activate BAK if BCLXL and MCL-1 are absent (BCL-2 alone cannot block them).  Regulatory inputs: Activated (truncated) BID binds to mitochondrial BAK, resulting in its activation and oligomerization in the mitochondrial membrane, followed b
- BAX: levels 0-1. Logical rule: BAX is preferentially activated by BIM compared to BID [1] and it is less responsive to sequestration by MCL-1 than the other two anti-apoptotic BCL2 family proteins [2,3].  It is thus assumed that BAX turns ON when stimulated by BIM if one or more BCL2 family proteins are absent, or if BID or BIK are also present. In contrast, BID or BIK only activate BAK if BCL2 and BCLXL are absent (MCL-1 alone cannot block them).  Regulatory inputs: BAX is preferentially activated by BIM compared to BID, but BID can also promote BAK oligomerization [1]. BIK can aid the activation of both BAK
- Cyto_C: levels 0-1. Logical rule: Cytochrome C release from mitochondria requires the oligomerization of either BAK or BAX [1].  Regulatory inputs: BAX oligomerization at the mitochondrial membrane triggers MOMP, which results in the release of cytochrome C from mitochondria [2,3]. BAK oligomerization at the mitochondrial membrane triggers MOMP, which results in the release of cytochrome C from mitochondria [1].
- SMAC: levels 0-1. Logical rule: SMAC/Diablo release from mitochondria requires the oligomerization of either BAK or BAX [1,2].  Regulatory inputs: BAX oligomerization at the mitochondrial membrane triggers MOMP, which results in the release of cytochrome C from mitochondria [1,2]. BAK oligomerization at the mitochondrial membrane triggers MOMP, which results in the release of cytochrome C from mitochondria [1,2].
- IAPs: levels 0-1. Logical rule: Inhibitor of Apoptosis Proteins (IAPs) are active in the absence of SMAC/Diablo inhibition, or following AKT_H mediated up regulation (this protection from SMAC requires peak or oncogenic AKT activity).  Regulatory inputs: cIAP-2 and XIAP are both transcriptionally up-regulated in response to strong PI3K/AKT1 activation [1] SMAC / Diablo binds tightly to IAP proteins and blocks their ability to inhibit Caspase 3 [2].